A KEGG ortholog group

[Reactions catalysed]
  2-Acetolactate + CO2 <=> 2 Pyruvate (R00006)
  Pyruvate + Thiamin diphosphate <=> 2-(alpha-Hydroxyethyl)thiamine diphosphate + CO2 (R00014)
  (S)-2-Acetolactate + CO2 <=> 2 Pyruvate (R00226)
  2-Acetolactate + Thiamin diphosphate <=> 2-(alpha-Hydroxyethyl)thiamine diphosphate + Pyruvate (R03050)
  (S)-2-Acetolactate + Thiamin diphosphate <=> 2-(alpha-Hydroxyethyl)thiamine diphosphate + Pyruvate (R04672)
  2-Oxobutanoate + 2-(alpha-Hydroxyethyl)thiamine diphosphate <=> (S)-2-Aceto-2-hydroxybutanoate + Thiamin diphosphate (R04673)
  Pyruvate + 2-Oxobutanoate <=> (S)-2-Aceto-2-hydroxybutanoate + CO2 (R08648)

[Pathways]
  Valine, leucine and isoleucine biosynthesis (map00290)
  Butanoate metabolism (map00650)
  C5-Branched dibasic acid metabolism (map00660)
  Pantothenate and CoA biosynthesis (map00770)
  Metabolic pathways (map01100)
  Biosynthesis of secondary metabolites (map01110)
  2-Oxocarboxylic acid metabolism (map01210)
  Biosynthesis of amino acids (map01230)

[Modules]
  Valine/isoleucine biosynthesis, pyruvate => valine / 2-oxobutanoate => isoleucine (M00019)
  Isoleucine biosynthesis, threonine => 2-oxobutanoate => isoleucine (M00570)

[Functional classification]
  Enzymes > 2. Transferases > 2.2  Transferring aldehyde or ketonic groups > 2.2.1  Transketolases and transaldolases > 2.2.1.6  acetolactate synthase

Name of this ortholog: acetolactate synthase I/III small subunit
KEGG ortholog K01653
Symbol: ilvH, ilvN
EC: 2.2.1.6

[Genes in model organisms]
  Saccharomyces cerevisiae (budding yeast): ILV6
  Arabidopsis thaliana (thale cress): AT2G31810, VAT1
  Escherichia coli K-12 MG1655: ilvH, ilvN
  Bacillus subtilis subsp. subtilis 168: ilvH
  Schizosaccharomyces pombe (fission yeast): ilv6
  Oryza sativa japonica (Japanese rice): 4329938, 4350218
  Mycobacterium tuberculosis H37Rv: ilvN
  Pseudomonas aeruginosa PAO1: ilvH
  Synechocystis sp. PCC 6803: ilvN

[Cross-references]
  COG: COG0440
  GO: 0003984
